VIP: pathway-derived functional interactions
Reactome functional interaction network. Organism: Homo sapiens.

- VIP is acted on by [catalysis, same complex, shared input] GNAS, GNB1, GNG2.
- VIP is acted on by [catalysis, shared input] ADORA2B.
- VIP is acted on by [expression control] ATF1, ATF2, ATF4, CREB1, JUN, POU2F1, POU2F2, POU5F1, SMAD3, SMAD4, STAT1, STAT3.
- VIP is functionally linked, without direction, to [same complex, shared input] VIPR1, VIPR2.